Vmn1r46 (MGI:MGI:2148519)
GO-CAM causal activity model. Organism: Mus musculus.

Annotated activities:
- Vmn1r46 acts causally upstream of or within sensory perception of chemical stimulus [author statement supported by traceable reference: PMID 11116090]
- Vmn1r46 has signaling receptor activity [sequence similarity: PMID 11116090]